UMP biosynthesis via de novo pathway in Chromobacterium violaceum (strain ATCC 12472 / DSM 30191 / JCM 1249 / CCUG 213 / NBRC 12614 / NCIMB 9131 / NCTC 9757 / MK)

Class: Pyrimidine metabolism

Sub-pathway: (S)-dihydroorotate from bicarbonate
Step 2 of 3: Aspartate carbamoyltransferase catalytic subunit, gene pyrB (CV_0369), UniProt Q7P145, EC 2.1.3.2
  carbamoyl phosphate + L-aspartate = N-carbamoyl-L-aspartate + phosphate + H(+) [RHEA:20013]
  Evidence for the pathway: by sequence model

Sub-pathway: orotate from (S)-dihydroorotate (quinone route)
Step 1 of 1: Dihydroorotate dehydrogenase (quinone), gene pyrD (CV_1812), UniProt Q7NX17, EC 1.3.5.2
  (S)-dihydroorotate + a quinone = orotate + a quinol [RHEA:30187]
  Cofactors: FMN
  Location: Cell membrane; Peripheral membrane protein
  Function: Catalyzes the conversion of dihydroorotate to orotate with quinone as electron acceptor.
  Evidence for the pathway: by sequence model

Sub-pathway: UMP from orotate
Step 1 of 2: Orotate phosphoribosyltransferase, gene pyrE (CV_4248), UniProt Q7NQ92, EC 2.4.2.10
  orotidine 5'-phosphate + diphosphate = orotate + 5-phospho-alpha-D-ribose 1-diphosphate [RHEA:10380]
  Cofactors: Mg(2+)
  Evidence for the pathway: by sequence model
Step 2 of 2: Orotidine 5'-phosphate decarboxylase, gene pyrF (CV_3042), UniProt Q7NTL2, EC 4.1.1.23
  orotidine 5'-phosphate + H(+) = UMP + CO2 [RHEA:11596]
  Function: Catalyzes the decarboxylation of orotidine 5'-monophosphate (OMP) to uridine 5'-monophosphate (UMP).
  Evidence for the pathway: by sequence model
